Fraxin
KEGG compound C09266

Properties
  Formula: C16H18O10
  Exact mass: 370.0900
  Mol weight: 370.31

Classification
  Phytochemical compounds > Phenylpropanoids > Coumarins > Coumarins
  Glycosides > O-glycosides > Coumarin glycosides

Cross-references
  CAS: 524-30-1
  PubChem: 11457
  ChEBI: 5170
  KNApSAcK: C00002474
  J-GLOBAL: J22.598C
